Regulon: PsrA regulon
Species: Bradyrhizobium sp. BTAi1
Database: RegPrecise 3
Biological process: Fatty acid degradation
Effector: Oleate
Regulator family: TetR
Regulator locus tag: BBta_5106
Regulog: PsrA - Rhizobiales
Regulator type: Transcription factor
Regulation mode: repressor
Size: 2 genes in 2 operons
Method: comparative genomics reconstruction; positions are relative to the first gene's start codon

Regulated operons:
Operon psrA
  Sites: TCTCAAACAATAGTTTCATA at -54 (score 5.9); TTTCATACAATTGTTTGAAA at -41 (score 6.4)
  psrA (BBta_5106): Transcriptional regulator for fatty acid degradation PsrA, TetR family
Operon acdH
  Sites: TTTCAAACAATTGTATGAAA at -192 (score 6.4); TATGAAACTATTGTTTGAGA at -179 (score 5.9)
  acdH (BBta_5105): Acyl-CoA dehydrogenase (EC 1.3.99.3)
